Kinetic measurements of one enzymatic reaction
Homo sapiens: L-iduronidase (EC 3.2.1.76).
  forward direction; rate law Competitive inhibition; pH 4.5, 37 °C; Vmax 7.333e-05 mol s^-1 g^-1, concentration(4-Nitrophenyl-alpha-L-idopyranosiduronate) 0.00035 M, Ki(2-Fluoro-alpha-L-idopyranosyluronic acid fluoride) 4.6e-06 M, Km(4-Nitrophenyl-alpha-L-idopyranosiduronate) 5.3e-05 M
Also curated for: Homo sapiens EC 3.2.1.76 L-iduronidase (PMID 12834357).

Reaction: H2O + 4-Nitrophenyl-alpha-L-idopyranosiduronate <-> p-Nitrophenol + alpha-L-Iduronic acid (SABIO-RK)
MetaNetX Reaction: MNXR133744